caramiphen
Danio rerio, Comparative Toxicogenomics Database, MeSH C004519

Interactions in context:
- caramiphen inhibits the reaction [O,O-diethyl O-3,5,6-trichloro-2-pyridyl phosphate results in increased expression of HSPB11 mRNA] (PMID 27655295)
- caramiphen inhibits the reaction [O,O-diethyl O-3,5,6-trichloro-2-pyridyl phosphate results in increased expression of IL12A mRNA] (PMID 27655295)
- caramiphen inhibits the reaction [O,O-diethyl O-3,5,6-trichloro-2-pyridyl phosphate results in increased expression of PTH1A mRNA] (PMID 27655295)

Effects on cell and tissue processes:
- caramiphen inhibits the reaction [O,O-diethyl O-3,5,6-trichloro-2-pyridyl phosphate results in increased head development], in Head (PMID 27655295)
